L-tryptophan biosynthesis in Serratia proteamaculans (strain 568)

Class: Amino-acid biosynthesis

Sub-pathway: L-tryptophan from chorismate
Step 2 of 5: Anthranilate phosphoribosyltransferase, gene trpD (Spro_2669), UniProt A8GF80, EC 2.4.2.18
  N-(5-phospho-beta-D-ribosyl)anthranilate + diphosphate = 5-phospho-alpha-D-ribose 1-diphosphate + anthranilate [RHEA:11768]
  Cofactors: Mg(2+)
  Evidence for the pathway: by sequence model
Step 5 of 5: Tryptophan synthase alpha chain, gene trpA (Spro_2672), UniProt A8GF83, EC 4.2.1.20
  (1S,2R)-1-C-(indol-3-yl)glycerol 3-phosphate + L-serine = D-glyceraldehyde 3-phosphate + L-tryptophan + H2O [RHEA:10532]
  Evidence for the pathway: by sequence model
Step 5 of 5: Tryptophan synthase beta chain, gene trpB (Spro_2671), UniProt A8GF82, EC 4.2.1.20
  (1S,2R)-1-C-(indol-3-yl)glycerol 3-phosphate + L-serine = D-glyceraldehyde 3-phosphate + L-tryptophan + H2O [RHEA:10532]
  Cofactors: pyridoxal 5'-phosphate
  Evidence for the pathway: by sequence model
